Organism: Saccharomyces cerevisiae S288C
Source: Gene Ontology annotations (SGD)

Targets (1):
- ARL1 (S000000368), Arf family GTPase ARL1: target of guanyl-nucleotide exchange factor activity, physical interaction, PMID 12052896

Protein: MON2
Regulator gene: S000005241, Mon2p
